# C1c-C4a:C6a-*:C8y+O1a-C8y+O4a
KEGG reaction class RC00768 (atom-type changes at the reaction centre, the different atoms and the matched atoms)

Substrate-product pairs
4-Hydroxybenzaldehyde / (S)-4-Hydroxymandelate

Reactions
(S)-4-Hydroxymandelate + Oxygen <=> 4-Hydroxybenzaldehyde + Hydrogen peroxide + CO2 (R02673)
